Organism: Homo sapiens

Regulation collected from pathway and interaction resources:
- WDR45 (WD repeat domain phosphoinositide-interacting protein 4) activates [this gene product] [HINT, IntAct, KEGG, SIGNOR, SPIKE; PMID 20562859, 30185561, 31412244, 34368840, 28561066]
- Signalling regulators without a cited paper, each activates [this gene product]: ULK1 [KEGG]
- FOXP3 (Forkhead box protein P3) regulates transcription of [this gene product] [HTRIdb; PMID 20554955]
- hsa-miR-30d-3p targets the mRNA of [this gene product] [ncRDeathDB; PMID 23274497]
- hsa-miR-30d-5p targets the mRNA of [this gene product] [ncRDeathDB; PMID 23274497]
- Binding partners, no direction known: ATG2B [SPIKE; PMID 20562859]; DNAJB1 [SPIKE; PMID 20562859]; DNAJC7 [SPIKE; PMID 20562859]; EPHB2 [SPIKE; PMID 20562859]; GABARAPL1 [SPIKE; PMID 20562859]; HGH1 [SPIKE; PMID 20562859]; MAGED2 [SPIKE; PMID 20562859]; SMC1A [SPIKE; PMID 20562859]; WIPI1 [SPIKE; PMID 20562859]

Intercellular roles and location: intracellular

Target: ATG2A
Identifier: Q2TAZ0
Protein name: Autophagy-related protein 2 homolog A